Slc26a5 (MGI:MGI:1933154)
GO-CAM causal activity model. Organism: Mus musculus.

Annotated activities:
- Slc26a5 acts causally upstream of or within regulation of membrane potential [direct assay: PMID 12584604]
- Slc26a5 has protein binding; input Spag6l; occurs in cochlea [physical interaction: PMID 25748314]
- Slc26a5 has protein binding; input Sptbn5 [physical interaction: PMID 18796539]
- Slc26a5 has spectrin binding; input Sptbn5; occurs in organ of Corti [direct assay: PMID 18796539]
Other statements:
- Slc26a5 (located in basolateral plasma membrane) [direct assay: PMID 12584604]
- Slc26a5 (located in lateral plasma membrane (part of cochlear inner hair cell)) [direct assay: PMID 18796539]
- Slc26a5 (located in lateral wall of outer hair cell (part of cochlea)) [direct assay: PMID 25748314]
- Slc26a5 (located in plasma membrane (part of cochlear outer hair cell)) [direct assay: PMID 24303013]